Pathway: coenzyme A biosynthesis
Organism: Histophilus somni (strain 129Pt) (Haemophilus somnus)

Class: Cofactor biosynthesis

Sub-pathway: CoA from (R)-pantothenate
Step 1 of 5: Pantothenate kinase, gene coaA (HS_0196), UniProt Q0I1U8, EC 2.7.1.33
  (R)-pantothenate + ATP = (R)-4'-phosphopantothenate + ADP + H(+) [RHEA:16373]
  Location: Cytoplasm
  Evidence for the pathway: by sequence model
Step 4 of 5: Phosphopantetheine adenylyltransferase, gene coaD (HS_1589), UniProt Q0I593, EC 2.7.7.3
  (R)-4'-phosphopantetheine + ATP + H(+) = 3'-dephospho-CoA + diphosphate [RHEA:19801]
  Cofactors: Mg(2+)
  Location: Cytoplasm
  Function: Reversibly transfers an adenylyl group from ATP to 4'-phosphopantetheine, yielding dephospho-CoA (dPCoA) and pyrophosphate.
  Evidence for the pathway: by sequence model
